Sleep homeostasis enabled by pth4 Drer
GO-CAM causal activity model. Organism: Danio rerio.

Activities:
1. activity of pth4 [PMID 41406966]
   is causally upstream of or within sleep homeostasis [PMID 41406966]

Gene products: pth4